Curated chemical-gene interactions, Comparative Toxicogenomics Database
Organism: Homo sapiens

Interactions in context:
- [the compound co-treated with 8-Bromo Cyclic Adenosine Monophosphate] results in decreased expression of CYP17A1 protein (PMID 18336853)

Compound: 4-nitro-3-phenylphenol (MeSH C494060)
